MNXR168576: Transport of Octadecenoyl Coenzyme A into Mitochondrial Matrix

Reaction: (R)-carnitine (MNXM1105737) + (9Z)-octadecenoyl-CoA (MNXM1364155) = CoA (MNXM727276) + O-(9Z)-octadecenoyl-(R)-carnitine (MNXM737565)
Mass and charge balanced.
Compounds:
- (R)-carnitine (MNXM1105737; chebi:16347), C7H15NO3, charge 0, SMILES C[N+](C)(C)C[C@H](O)CC(=O)[O-]
- (9Z)-octadecenoyl-CoA (MNXM1364155; chebi:57387), C39H64N7O17P3S, charge -4, SMILES CCCCCCCC/C=C\CCCCCCCC(=O)SCCNC(=O)CCNC(=O)[C@H](O)C(C)(C)COP(=O)([O-])OP(=O)([O-])OC[C@H]1O[C@@H](N2C=NC3=C2N=CN=C3N)[C@H](O)[C@@H]1OP(=O)([O-])[O-]
- CoA (MNXM727276; chebi:57287), C21H32N7O16P3S, charge -4, SMILES CC(C)(COP(=O)([O-])OP(=O)([O-])OC[C@H]1O[C@@H](N2C=NC3=C2N=CN=C3N)[C@H](O)[C@@H]1OP(=O)([O-])[O-])[C@@H](O)C(=O)NCCC(=O)NCCS
- O-(9Z)-octadecenoyl-(R)-carnitine (MNXM737565; chebi:84651), C25H47NO4, charge 0, SMILES CCCCCCCC/C=C\CCCCCCCC(=O)O[C@H](CC(=O)[O-])C[N+](C)(C)C

The same reaction in each source database:
- BiGG OCTDECCPT1 (Transport of Octadecenoyl Coenzyme A into Mitochondrial Matrix): Coenzyme A + Octadecenoyl Carnitine (Hypothetical, Position Of Double Bond Unknown) = L-Carnitine + Octadecenoyl Coenzyme A
- BiGG OCTDECCPT2 (Transport of Octadecenoyl Coenzyme A into Mitochondrial Matrix): L-Carnitine + Octadecenoyl Coenzyme A = Coenzyme A + Octadecenoyl Carnitine (Hypothetical, Position Of Double Bond Unknown)
- Rhea 44856: (R)-carnitine + (9Z)-octadecenoyl-CoA = O-(9Z)-octadecenoyl-(R)-carnitine + CoA
